denopamine
Macaca fascicularis, Comparative Toxicogenomics Database, MeSH C037293

Effects on cell and tissue processes:
- denopamine results in increased lipid catabolic process, in Adipose Tissue, Brown, Adipocytes, Brown (PMID 9024225)
